Disease: Brugada syndrome
KEGG disease H00728
Category: Cardiovascular disease

The Brugada syndrome (BRS) is an autosomal dominant genetic disorder that is characterised by abnormal electrocardiogram (ECG) findings and an increased risk of sudden cardiac death. Diagnosis is based on clinical findings. Mutations in nine genes (SCN5A, GPD1L, CACNA1C, CACNB2, SCN1B, KCNE3, SCN3B, HCN4, and KCND3) are known to cause BRS. In approximately 20% of the cases BRS is caused by mutations in the SCN5A gene, encoding the cardiac sodium channel.

## Genes
(BRGDA1) SCN5A (sodium voltage-gated channel alpha subunit 5)
(BRGDA2) GPD1L (glycerol-3-phosphate dehydrogenase 1 like)
(BRGDA3) CACNA1C (calcium voltage-gated channel subunit alpha1 C)
(BRGDA4) CACNB2 (calcium voltage-gated channel auxiliary subunit beta 2)
(BRGDA5) SCN1B (sodium voltage-gated channel beta subunit 1)
(BRGDA6) KCNE3 (potassium voltage-gated channel subfamily E regulatory subunit 3)
(BRGDA7) SCN3B (sodium voltage-gated channel beta subunit 3)
(BRGDA8) HCN4 (hyperpolarization activated cyclic nucleotide gated potassium channel 4)
(BRGDA9) KCND3 (potassium voltage-gated channel subfamily D member 3)

## Pathways
Calcium signaling pathway (hsa04020)

## Networks
Calcium signaling (nt06528)

## Classification
Human diseases in ICD-11 classification > 11 Diseases of the circulatory system > Cardiac arrhythmia > BC65  Cardiac arrhythmia associated with genetic disorder
Pathway-based classification of diseases > Signal transduction > nt06528  Calcium signaling

## Cross-references
ICD-11: BC65.1
MeSH: D053840
OMIM: 601144 611777 611875 611876 612838 613119 613120 613123 616399

## References
Napolitano C and Priori SG. Brugada syndrome. Orphanet J Rare Dis 1:35 (2006) doi:10.1186/1750-1172-1-35
Brugada R et al. Brugada Syndrome GeneReviews (1993) PMID:20301690 [mutations and treatments]
Kalavakunta JK et al. Sudden cause of cardiac death-be aware of me: a case report and short review on brugada syndrome. Case Report Med 2010:823490 (2010) doi:10.1155/2010/823490
Brugada P and Brugada J. Right bundle branch block, persistent ST segment elevation and sudden cardiac death: a distinct clinical and electrocardiographic syndrome. A multicenter report. J Am Coll Cardiol 20:1391-6 (1992) PMID:1309182
Chen Q et al. Genetic basis and molecular mechanism for idiopathic ventricular fibrillation. Nature 392:293-6 (1998) PMID:9521325 [SCN5A]
London B et al. Mutation in glycerol-3-phosphate dehydrogenase 1 like gene (GPD1-L) decreases cardiac Na+ current and causes inherited arrhythmias. Circulation 116:2260-8 (2007) PMID:17967977 [GPD1L]
Antzelevitch C et al. Loss-of-function mutations in the cardiac calcium channel underlie a new clinical entity characterized by ST-segment elevation, short QT intervals, and sudden cardiac death. Circulation 115:442-9 (2007) PMID:17224476 [CACNA1C CACNB2]
Watanabe H et al. Sodium channel beta1 subunit mutations associated with Brugada syndrome and cardiac conduction disease in humans. J Clin Invest 118:2260-8 (2008) PMID:18464934 [SCN1B]
Delpon E et al. Functional effects of KCNE3 mutation and its role in the development of Brugada syndrome. Circ Arrhythm Electrophysiol 1:209-18 (2008) PMID:19122847 [KCNE3]
Hu D et al. A mutation in the beta 3 subunit of the cardiac sodium channel associated with Brugada ECG phenotype. Circ Cardiovasc Genet 2:270-8 (2009) PMID:20031595 [SCN3B]
Ueda K et al. Role of HCN4 channel in preventing ventricular arrhythmia. J Hum Genet 54:115-21 (2009) PMID:19165230 [HCN4]
Giudicessi JR et al. Novel mutations in the KCND3-encoded Kv4.3 K+ channel associated with autopsy-negative sudden unexplained death. Hum Mutat 33:989-97 (2012) PMID:22457051 [KCND3]
